Sodium- and chloride-dependent transporter XTRP3 (SLC6A20, UniProt Q9NP91)

Organism: Homo sapiens

Function:
Mediates the calcium-dependent uptake of imino acids such as L-proline, N-methyl-L-proline and pipecolate as well as N- methylated amino acids

Transport:
Imino acids: Extracellular Space => Cytosol; Sodium: Extracellular Space => Cytosol; Chloride ion: Extracellular Space => Cytosol; transporter in Cell Membrane